Organism: Homo sapiens
Source: UniProt tissue, tissue

Members (5):
1. ACE2, CRACD, PRAP1, SPEF1, TMPRSS2

Category: Intestinal epithelial cells